Regulon: ArsR regulon
Organism: Corynebacterium aurimucosum ATCC 700975
Source: RegPrecise 3
Regulator type: Transcription factor
Regulation mode: repressor
Size: 2 genes in 2 operons
Method: comparative genomics reconstruction; positions are relative to the first gene's start codon
Biological process: Arsenic resistance
Effector: Arsenite; Arsenate
Regulator family: ArsR
Regulator locus tag: cauri_1870
Regulog: ArsR - Corynebacteriaceae

Regulated operons:
- arsR. Site: GTATTGATGCGCGTCAATAT at -56 (score 6.1). Genes: arsR (cauri_1870): Arsenic resistance transcriptional regulator ArsR, ArsR family.
- arsB. Site: ATATTGACGCGCATCAATAC at -77 (score 6.1). Genes: arsB (cauri_1869): Arsenite efflux membrane protein.
